Reaction: benzene,NADH:oxygene 1,2-oxidoreductase
KEGG reaction R03543

[Equation]
Benzene + Oxygen + NADH + H+ <=> cis-1,2-Dihydrobenzene-1,2-diol + NAD+

[Compounds]
  NAD+ (C00003, C21H28N7O14P2)
  NADH (C00004, C21H29N7O14P2)
  Oxygen (C00007, O2)
  H+ (C00080, H)
  Benzene (C01407, C6H6)
  cis-1,2-Dihydrobenzene-1,2-diol (C04091, C6H8O2)

[Substrate-product pairs]
  NAD+ / NADH (RC00001)
  Benzene / cis-1,2-Dihydrobenzene-1,2-diol (RC00951)

[Pathways]
  Chlorocyclohexane and chlorobenzene degradation (map00361)
  Benzoate degradation (map00362)
  Metabolic pathways (map01100)
  Microbial metabolism in diverse environments (map01120)
  Degradation of aromatic compounds (map01220)

[Modules]
  Benzene/toluene degradation, benzene => catechol / toluene => 3-methylcatechol (M00547)

[Enzymes]
  benzene 1,2-dioxygenase (EC 1.14.12.3)

[Orthologs]
  benzene/toluene/chlorobenzene dioxygenase subunit alpha (todC1, bedC1, K03268)
  benzene/toluene/chlorobenzene dioxygenase subunit beta (todC2, bedC2, K16268)
  benzene/toluene/chlorobenzene dioxygenase ferredoxin component (todB, tcbAc, K18089)
  benzene/toluene/chlorobenzene dioxygenase ferredoxin reductase component (todA, tcbAd, K18090)

[Cross-references]
  RHEA: 13816
